# Trp_leader regulon

Organism: Proteus mirabilis HI4320
Source: RegPrecise 3
Regulator type: RNA regulatory element
Size: 6 genes in 1 operons
Method: comparative genomics reconstruction; positions are relative to the first gene's start codon

Regulated operons:
Operon trpE-trpG-trpD-trpC-trpB-trpA
  Element: TGTGGTGGCGCAAAA... at -141 (score 29.2)
  trpE (PMI1343): Anthranilate synthase, aminase component (EC 4.1.3.27)
  trpG (PMI1344): anthranilate synthase component II (Glutamine amidotransferase)
  trpD (PMI1345): Anthranilate synthase, amidotransferase component (EC 4.1.3.27) / Anthranilate phosphoribosyltransferase (EC 2.4.2.18) # TrpAb/TrpB
  trpC (PMI1346): Indole-3-glycerol phosphate synthase (EC 4.1.1.48) / Phosphoribosylanthranilate isomerase (EC 5.3.1.24)
  trpB (PMI1347): Tryptophan synthase beta chain (EC 4.2.1.20)
  trpA (PMI1348): Tryptophan synthase alpha chain (EC 4.2.1.20)

Biological process: Tryptophan biosynthesis
Regulator family: RF00513
Regulog: Trp_leader - Enterobacteriales
